Organism: Leptospira biflexa serovar Patoc (strain Patoc 1 / ATCC 23582 / Paris)

Sub-pathway: protein N(6)-(lipoyl)lysine from octanoyl-[acyl-carrier-protein]
Step 2 of 2: Lipoyl synthase, gene lipA (LEPBI_I1462), UniProt B0SQ03, EC 2.8.1.8
  [[Fe-S] cluster scaffold protein carrying a second [4Fe-4S](2+) cluster] + N(6)-octanoyl-L-lysyl-[protein] + 2 oxidized [2Fe-2S]-[ferredoxin] + 2 S-adenosyl-L-methionine + 4 H(+) = [[Fe-S] cluster scaffold protein] + N(6)-[(R)-dihydrolipoyl]-L-lysyl-[protein] + 4 Fe(3+) + 2 hydrogen sulfide + 2 5'-deoxyadenosine + 2 L-methionine + 2 reduced [2Fe-2S]-[ferredoxin] [RHEA:16585]
  Cofactors: [4Fe-4S] cluster
  Location: Cytoplasm
  Function: Catalyzes the radical-mediated insertion of two sulfur atoms into the C-6 and C-8 positions of the octanoyl moiety bound to the lipoyl domains of lipoate-dependent enzymes, thereby converting the octanoylated domains into lipoylated derivatives.
  Evidence for the pathway: by sequence model

Pathway: protein lipoylation via endogenous pathway (protein modification) in Leptospira biflexa serovar Patoc (strain Patoc 1 / ATCC 23582 / Paris).
